Automatic matches of the figure's words to Homo sapiens gene names (unchecked): OSM, JAK2, STAT3

Caption: OSM binding to the OSM receptor activates intracellular JAK kinases, predominantly JAK2, which phosphorylate (yellow circles) STAT-3. Once phosphorylated, STAT-3 molecules dimerize, translocate to the nucleus and bind to STAT response elements in the promoters of target genes. OSM: Oncostatin-M.
Paper: NF-κB and STAT3 signaling in glioma: targets for future therapies. George P Atkinson, et al. Expert Rev Neurother. ;10(4):10.1586/ern.10.21. PMC3886813, Figure 2
Pathway figure: NFKB and STAT3 signaling in glioma: targets for future therapies
